Type: peptide

Targets:
1. κ receptor [OPRK1] (agonist, partial agonist; pKi 6.5; human; PMID 9686407)
2. κ receptor [Oprk1] (agonist, partial agonist; pKi 5.9; rat; PMID 8234341)
3. μ receptor [Oprm1] (agonist, full agonist; pKi 8.7; rat; PMID 8114680)
4. μ receptor [OPRM1] (agonist, full agonist, selective; pKi 9.3; human; PMID 9686407, 6263640)

Ligand: DAMGO